A compound

## Properties
  Formula: C2H2Cl2O
  Exact mass: 111.9483
  Mol weight: 112.94

## Reactions
  1,1-Dichloroethylene + NADPH + Oxygen + H+ <=> this compound + NADP+ + H2O (R07090, EC 1.14.14.-)
  this compound + Glutathione <=> S-(2-Chloroacetyl)glutathione + Hydrochloric acid (R07093, EC 2.5.1.18)
  this compound + H2O <=> Chloroacetic acid (R07096)

## Pathways
  Metabolism of xenobiotics by cytochrome P450 (map00980)

Name of this compound: Chloroacetyl chloride
KEGG compound C14859

## Cross-references
  CAS: 79-04-9
  PubChem: 17395857
  ChEBI: 34624
  J-GLOBAL: J1.490G
